Pathway figure: Micro RNAs in Regulating PI3K/AKT Signaling Pathways in Glioblastoma
Paper: The Role of Micro RNAs in Regulating PI3K/AKT Signaling Pathways in Glioblastoma. Roshanak Ghaffarian Zirak, et al. Iran J Pathol. 2022 Spring;17(2):122-136. PMC9013863, F2
Candidate Homo sapiens genes, from OCR of the figure and alias matching: MYC, SOS1, GRB2, MIR562, MIR579, MIR4698, EGFR, PDK1, PTEN
Candidate Mus musculus genes, from OCR of the figure and alias matching: ras, Myc, Sos1, Grb2, Mir206, Egfr, Pdk1, Scr, Pten, Mir544

Caption: A schematic representation of PI3K/AKT, RAS/MAPK, and FAK/ROS signaling pathways participates in glioblastoma. They can activate by EGFR (Epidermal Growth Factor Receptor) and c-MET (Mesenchymal epithelial transition factor). The main pathway is PI3K/AKT, which activates other downstream glioma cells and affects apoptosis. The activation of PI3K results in phosphorylation of the PIP2 to generate PIP3. PIP3 activates PDK1 and, in turn, phosphorylates AKT. PTEN dephosphorylates PIP3 to PIP2 and acts as an antagonist of the PIP3 pathway. miRNAs indicating in frame affect their particular targets in these pathways, whether inhibition (showed by ┴) or inducing (showed by →).
